4-prenylphlorisobutyrophenone (cpd22120) in ModelSEED biochemistry

formula C15H20O4, charge 0, mass 264.0; SMILES CC(C)=CCc1c(O)cc(O)c(C(=O)C(C)C)c1O; InChIKey IOBXAMCSYCVNET-UHFFFAOYSA-N

Synonyms: 2-(2-methylpropanoyl)-4-prenylphloroglucinol; 2-(2-methylpropionyl)-4-prenylphloroglucinol; 2-(3',3'-dimethylallyl)-4-isobutyrylphloroglucinol; 2-isobutanoyl-4-prenylphloroglucinol; 2-methyl-1-[2,4,6-trihydroxy-3-(3-methylbut-2-en-1-yl)phenyl]propan-1-one; 4-prenylphlorisobutanophenone; PPIBP; compound co-X

MetaCyc 4-PRENYLPHLORISOBUTYROPHENONE; ChEBI 134342

Formed in:
- DMAPP + Phlorisobutyrophenone => PPi + 4-prenylphlorisobutyrophenone (rxn24459, EC 2.5.1.-)
Consumed in:
- DMAPP + 4-prenylphlorisobutyrophenone => PPi + deoxycohumulone (rxn24460, EC 2.5.1.-)